Arginine biosynthesis
Saccharomyces cerevisiae pathway, WikiPathways WP275
Classified as: arginine biosynthetic pathway; classic metabolic pathway

The first five steps of arginine biosynthesis in S. cerevisiae take place in the mitochondrion (CITS: [11553611])(CITS: [Hinnebusch]). This part of the pathway is known as the acetylated derivatives cycle because the acetyl group that is added to L-glutamate in the first step of the pathway is recycled via N-acetylglutamate generated in the fifth step. The enzymes that catalyze the second and third steps are encoded by a single gene (ARG5,6) that is translated into a pre-protein which is imported into mitochondria and cleaved there to yield two enzymes, N-acetylglutamate kinase and N-acetylglutamyl-phosphate reductase (CITS: [1649049]). These enzymes form a complex with each other and with N-acetylglutamate synthase, the first enzyme in the pathway, which may have implications for regulation of their activity (CITS: [11553611]).  The mitochondrial steps of the arginine biosynthesis pathway result in the formation of ornithine, which is exported to the cytoplasm by the transporter Ort1p (CITS: [8798783]). In the cytoplasm, L-ornithine is converted to L-arginine in three reactions mediated by ornithine carbamoyltransferase, arginosuccinate synthase, and argininosuccinate lyase.  Transcription of genes of the arginine biosynthetic pathway, as well as of other amino acid biosynthetic pathways, is activated by the transcription factor Gcn4p under conditions of amino acid starvation (CITS: [11390663])(CITS: [Hinnebusch]). Transcription of ARG1, ARG3, ARG5,6, and ARG8 is also repressed in the presence of arginine by the ArgR/Mcm1p complex, which consists of Arg80p, Arg81p, Arg82p, and Mcm1p (CITS: [14563547]). The transcriptional activator Gcn4p interacts with subunits of the ArgR/Mcm1p repressor, allowing for fine-tuning of transcriptional control in response to arginine availability (CITS: [15289616]). 
SOURCE: SGD pathways.

Interactions:
- [glutamate biosynthesis from ammonia] -> L-glutamate
- L-glutamate + acetyl-CoA => N-acetyl-L-glutamate + (Coenzyme A, H⁺) (catalysed by ARG2)
- N-acetyl-L-glutamate + ATP => N-acetylglutamyl-phosphate + ADP (catalysed by ARG5,6 (ARG56))
- N-acetylglutamyl-phosphate + (NADPH, H⁺) => N-acetylglutamate semialdehyde + (phosphate, NADP) (catalysed by ARG5,6 (ARG56))
- N-acetylglutamate semialdehyde + L-glutamate => N-alpha-acetylornithine + 2-oxoglutarate (catalysed by ARG8)
- N-acetylglutamate semialdehyde + L-glutamate => L-ornithine + N-acetyl-L-glutamate (catalysed by ARG7)
- N-alpha-acetylornithine => N-acetyl-L-glutamate
- L-ornithine + carbamoyl-phosphate => citrulline + phosphate (catalysed by ARG3)
- citrulline + (ATP, L-aspartate) => L-arginino-succinate + (pyrophosphate, AMP, H⁺) (catalysed by ARG1)
- L-arginino-succinate => L-arginine + fumarate (catalysed by ARG4)
- L-arginine => ([L-arginine degradation VI], [arginine degradation (aerobic)])
- L-glutamine + (H₂O, hydrogencarbonate, ATP) => carbamoyl phosphate + (H₂O, hydrogencarbonate, phosphate, ADP) (catalysed by (CPA1, CPA2))
- carbamoyl phosphate => citrulline + (H⁺, phosphate)
- carbamoyl phosphate -> [de novo biosynthesis of pyrimidine ribonucleotides]

Genes and proteins (9): ARG4, ARG2, ARG56, ARG8, ARG1, ARG3, ARG7, CPA1, CPA2

Metabolites: L-arginino-succinate, N-acetylglutamyl-phosphate, N-acetyl-L-glutamate, 2-oxoglutarate, carbamoyl-phosphate, N-alpha-acetylornithine, N-acetylglutamate semialdehyde, fumarate, Coenzyme A, ADP, acetyl-CoA, ATP, L-glutamate, L-arginine, L-ornithine, citrulline, NADPH, pyrophosphate, phosphate, L-glutamine, H₂O, hydrogencarbonate, carbamoyl phosphate, H⁺, NADP, AMP, L-aspartate

Linked pathways: L-arginine degradation VI; de novo biosynthesis of pyrimidine ribonucleotides; glutamate biosynthesis from ammonia; arginine degradation (aerobic)
References:
- Pauwels K et al. (2003) The N-acetylglutamate synthase/N-acetylglutamate kinase metabolon of Saccharomyces cerevisiae allows co-ordinated feedback regulation of the first two steps in arginine biosynthesis. Eur J Biochem. PMID 12603335
- Abadjieva A et al. (2001) A new yeast metabolon involving at least the two first enzymes of arginine biosynthesis: acetylglutamate synthase activity requires complex formation with acetylglutamate kinase. J Biol Chem. PMID 11553611
- L-glutamate biosynthesis IV YeastPathways. URL https://pathway.yeastgenome.org/YEAST/NEW-IMAGE?type=PATHWAY&object=GLUGLNSYN-PWY
- Moye WS et al. (1985) Nucleotide sequence of yeast GDH1 encoding nicotinamide adenine dinucleotide phosphate-dependent glutamate dehydrogenase. J Biol Chem. PMID 2989290
- Avendaño A et al. (1997) GDH3 encodes a glutamate dehydrogenase isozyme, a previously unrecognized route for glutamate biosynthesis in Saccharomyces cerevisiae. J Bacteriol. PMID 9287019
- Benjamin PM et al. (1989) Three regulatory systems control expression of glutamine synthetase in Saccharomyces cerevisiae at the level of transcription. Mol Gen Genet. PMID 2570348
- Filetici P et al. (1996) Sequence of the GLT1 gene from Saccharomyces cerevisiae reveals the domain structure of yeast glutamate synthase. Yeast. PMID 8923741
- Valenzuela L et al. (1998) Regulation of expression of GLT1, the gene encoding glutamate synthase in Saccharomyces cerevisiae. J Bacteriol. PMID 9657994